GATAD2A: innate immunity interactions
Curated in InnateDB. Organism: Homo sapiens.

GATAD2A interacts with ELAVL1 (physical association; GATAD2A rna). anti bait coimmunoprecipitation, epithelial cell, cervical cell line, PMID 19322201
ZNF219 interacts with GATAD2A (physical association). anti tag coimmunoprecipitation, epithelial cell, embryonic kidney cell line, PMID 26186194